Reaction: L-PGDS + 9,11-Dideoxy-9alpha,11alpha-methanoepoxy prostaglandin F2alpha <-> Enzyme-ligand complex (SABIO-RK)

Mus musculus: prostaglandin-D synthase (EC 5.3.99.2), Ptgds (O09114). Source: Structural basis of the catalytic mechanism operating in open-closed conformers of lipocalin type prostaglandin D synthase (PMID 19546224).
  L-PGDS + 9,11-Dideoxy-9alpha,11alpha-methanoepoxy prostaglandin F2alpha => Enzyme-ligand complex; tissue brain; Kd(9,11-Dideoxy-9alpha,11alpha-methanoepoxy prostaglandin F2alpha) 2.28e-05 ± 1.6e-06 M, concentration(9,11-Dideoxy-9alpha,11alpha-methanoepoxy prostaglandin F2alpha) 1.56e-06 to 0.0004 M
  L-PGDS + 9,11-Dideoxy-9alpha,11alpha-methanoepoxy prostaglandin F2alpha => Enzyme-ligand complex; tissue brain; Kd(9,11-Dideoxy-9alpha,11alpha-methanoepoxy prostaglandin F2alpha) 2.21e-05 ± 1.5e-06 M, concentration(9,11-Dideoxy-9alpha,11alpha-methanoepoxy prostaglandin F2alpha) 1.56e-06 to 0.0004 M
  L-PGDS + 9,11-Dideoxy-9alpha,11alpha-methanoepoxy prostaglandin F2alpha => Enzyme-ligand complex; tissue brain; Kd(9,11-Dideoxy-9alpha,11alpha-methanoepoxy prostaglandin F2alpha) 4.24e-05 ± 3.4e-06 M, concentration(9,11-Dideoxy-9alpha,11alpha-methanoepoxy prostaglandin F2alpha) 1.56e-06 to 0.0004 M
  9,11-Dideoxy-9alpha,11alpha-methanoepoxy prostaglandin F2alpha + L-PGDS => Enzyme-ligand complex; tissue brain; concentration(9,11-Dideoxy-9alpha,11alpha-methanoepoxy prostaglandin F2alpha) 1.56e-06 to 0.0004 M, Kd(9,11-Dideoxy-9alpha,11alpha-methanoepoxy prostaglandin F2alpha) 2.33e-05 ± 2e-06 M
  L-PGDS + 9,11-Dideoxy-9alpha,11alpha-methanoepoxy prostaglandin F2alpha => Enzyme-ligand complex; tissue brain; concentration(9,11-Dideoxy-9alpha,11alpha-methanoepoxy prostaglandin F2alpha) 1.56e-06 to 0.0004 M, Kd(9,11-Dideoxy-9alpha,11alpha-methanoepoxy prostaglandin F2alpha) 3.72e-05 ± 3.5e-06 M
  L-PGDS + 9,11-Dideoxy-9alpha,11alpha-methanoepoxy prostaglandin F2alpha => Enzyme-ligand complex; tissue brain; Kd(9,11-Dideoxy-9alpha,11alpha-methanoepoxy prostaglandin F2alpha) 4.4e-05 ± 3.9e-06 M, concentration(9,11-Dideoxy-9alpha,11alpha-methanoepoxy prostaglandin F2alpha) 1.56e-06 to 0.0004 M
  L-PGDS + 9,11-Dideoxy-9alpha,11alpha-methanoepoxy prostaglandin F2alpha => Enzyme-ligand complex; tissue brain; Kd(9,11-Dideoxy-9alpha,11alpha-methanoepoxy prostaglandin F2alpha) 2.63e-05 ± 3.1e-06 M, concentration(9,11-Dideoxy-9alpha,11alpha-methanoepoxy prostaglandin F2alpha) 1.56e-06 to 0.0004 M
  9,11-Dideoxy-9alpha,11alpha-methanoepoxy prostaglandin F2alpha + L-PGDS => Enzyme-ligand complex; tissue brain; concentration(9,11-Dideoxy-9alpha,11alpha-methanoepoxy prostaglandin F2alpha) 1.56e-06 to 0.0004 M, Kd(9,11-Dideoxy-9alpha,11alpha-methanoepoxy prostaglandin F2alpha) 2.03e-05 ± 1.3e-06 M
  L-PGDS + 9,11-Dideoxy-9alpha,11alpha-methanoepoxy prostaglandin F2alpha => Enzyme-ligand complex; tissue brain; Kd(9,11-Dideoxy-9alpha,11alpha-methanoepoxy prostaglandin F2alpha) 4.85e-05 ± 4.4e-06 M, concentration(9,11-Dideoxy-9alpha,11alpha-methanoepoxy prostaglandin F2alpha) 1.56e-06 to 0.0004 M
  L-PGDS + 9,11-Dideoxy-9alpha,11alpha-methanoepoxy prostaglandin F2alpha => Enzyme-ligand complex; tissue brain; Kd(9,11-Dideoxy-9alpha,11alpha-methanoepoxy prostaglandin F2alpha) 1.62e-05 ± 1.4e-06 M, concentration(9,11-Dideoxy-9alpha,11alpha-methanoepoxy prostaglandin F2alpha) 1.56e-06 to 0.0004 M
  9,11-Dideoxy-9alpha,11alpha-methanoepoxy prostaglandin F2alpha + L-PGDS => Enzyme-ligand complex; tissue brain; Kd(9,11-Dideoxy-9alpha,11alpha-methanoepoxy prostaglandin F2alpha) 2.69e-05 ± 5.3e-06 M, concentration(9,11-Dideoxy-9alpha,11alpha-methanoepoxy prostaglandin F2alpha) 1.56e-06 to 0.0004 M
  L-PGDS + 9,11-Dideoxy-9alpha,11alpha-methanoepoxy prostaglandin F2alpha => Enzyme-ligand complex; tissue brain; Kd(9,11-Dideoxy-9alpha,11alpha-methanoepoxy prostaglandin F2alpha) 1.7e-05 ± 1.7e-06 M, concentration(9,11-Dideoxy-9alpha,11alpha-methanoepoxy prostaglandin F2alpha) 1.56e-06 to 0.0004 M
  L-PGDS + 9,11-Dideoxy-9alpha,11alpha-methanoepoxy prostaglandin F2alpha => Enzyme-ligand complex; tissue brain; Kd(9,11-Dideoxy-9alpha,11alpha-methanoepoxy prostaglandin F2alpha) 1.91e-05 ± 2.5e-06 M, concentration(9,11-Dideoxy-9alpha,11alpha-methanoepoxy prostaglandin F2alpha) 1.56e-06 to 0.0004 M
  L-PGDS + 9,11-Dideoxy-9alpha,11alpha-methanoepoxy prostaglandin F2alpha => Enzyme-ligand complex; tissue brain; concentration(9,11-Dideoxy-9alpha,11alpha-methanoepoxy prostaglandin F2alpha) 1.56e-06 to 0.0004 M, Kd(9,11-Dideoxy-9alpha,11alpha-methanoepoxy prostaglandin F2alpha) 1.91e-05 ± 2.6e-06 M
  9,11-Dideoxy-9alpha,11alpha-methanoepoxy prostaglandin F2alpha + L-PGDS => Enzyme-ligand complex; tissue brain; concentration(9,11-Dideoxy-9alpha,11alpha-methanoepoxy prostaglandin F2alpha) 1.56e-06 to 0.0004 M, Kd(9,11-Dideoxy-9alpha,11alpha-methanoepoxy prostaglandin F2alpha) 1.96e-05 ± 2.3e-06 M
  L-PGDS + 9,11-Dideoxy-9alpha,11alpha-methanoepoxy prostaglandin F2alpha => Enzyme-ligand complex; tissue brain; Kd(9,11-Dideoxy-9alpha,11alpha-methanoepoxy prostaglandin F2alpha) 2.2e-05 ± 2e-06 M, concentration(9,11-Dideoxy-9alpha,11alpha-methanoepoxy prostaglandin F2alpha) 1.56e-06 to 0.0004 M